Caption: A novel picture of E2F transcriptional regulation. (A) The genes regulated by dE2F1 activation and dE2F2 repression are required for the regulation of distinct cellular functions. dE2F1 is required to activate the expression of genes involved in cell cycle progression. dE2F2, on the other hand, is required to repress a variety of tissue-specific genes involved in differentiation. The previously reported gain-of-function of dE2F2 at cell cycle promoters in the absence of dE2F1 is represented by the dotted arrow. (B) The mechanism of differential E2F regulation. The expression of dE2F1-dependent transcripts is coupled with a burst of dE2F1 expression at the G1/S transition of the cell cycle and with high G1/S Cdk activity. dE2F2-dependent transcripts are not activated by dE2F1, and dE2F2/RBF complexes present at their promoters are not disrupted by G1/S Cdks. Their expression requires tissue-specific transcription factors (X) and/or developmentally regulated signals.
Paper: Cell cycle-dependent and cell cycle-independent control of transcription by the Drosophila E2F/RB pathway. Dessislava K. Dimova, et al. Genes Dev. 2003 Sep 15;17(18):2308-2320. PMC196467, F7
Pathway figure: A novel picture of E2F transcriptional regulation
